Organism: Caldanaerobacter subterraneus subsp. tengcongensis (strain DSM 15242 / JCM 11007 / NBRC 100824 / MB4) (Thermoanaerobacter tengcongensis)

Member: Acyl carrier protein, gene acpP (TTE1471), UniProt Q8R9W1
  Location: Cytoplasm
  Function: Carrier of the growing fatty acid chain in fatty acid biosynthesis.
  Evidence for the pathway: by sequence model
Member: Beta-ketoacyl-[acyl-carrier-protein] synthase III, gene fabH (TTE1475), UniProt Q8R9V7, EC 2.3.1.180
  malonyl-[ACP] + acetyl-CoA + H(+) = 3-oxobutanoyl-[ACP] + CO2 + CoA [RHEA:12080]
  Location: Cytoplasm
  Evidence for the pathway: by sequence model

Pathway: fatty acid biosynthesis (lipid metabolism) in Caldanaerobacter subterraneus subsp. tengcongensis (strain DSM 15242 / JCM 11007 / NBRC 100824 / MB4) (Thermoanaerobacter tengcongensis).
